EXOSC3 (Homo sapiens): relations recorded in Comparative Toxicogenomics Database
Gene-to-gene relations here were derived automatically, often by joining two papers through a shared chemical. They need not mean that one gene acts on the other.

EXOSC3 has its expression controlled by INS [PMID 28628672].
EXOSC3 has its state changed by OGA.
EXOSC3 is affected by 2-methylcholine [PMID 21179406]; 3-isobutyl-1-methyl-7H-xanthine [PMID 28628672]; CGP 52608 [PMID 28238834]; all-trans-retinoic acid [PMID 21934132]; arsenite(3-) [PMID 22959463]; atrazine [PMID 22378314]; benzo[a]pyrene diol epoxide I [PMID 19150397, 20382639]; bisphenol A [PMID 29275510]; bisphenol F [PMID 28628672]; chloropicrin [PMID 26352163]; coumestrol [PMID 19167446]; dexamethasone [PMID 28628672]; dicrotophos [PMID 28302478]; enzyme inhibitor [PMID 23301498]; hydrogen peroxide [PMID 18951874, 20044591]; hydroquinone [PMID 31256213]; indometacin [PMID 28628672]; ivermectin [PMID 32959892]; ozone [PMID 35430440]; ribonucleotide; silicon dioxide [PMID 25895662]; sunitinib [PMID 31533062]; theophylline [PMID 18951874]; urethane [PMID 28818685]; valproic acid [PMID 27188386].
EXOSC3 is affected by vorinostat [PMID 27188386].
EXOSC3 is in a complex with RORA.